A compound

Properties:
- Formula: C52H84O21
- Exact mass: 1044.5505
- Mol weight: 1045.21

This compound is Jujuboside B.
KEGG compound C17832

Cross-references:
- PubChem: 163311839
- KNApSAcK: C00044025
